Regulon: ArgR regulon
Species: Shewanella woodyi ATCC 51908
Database: RegPrecise 3
Biological process: Arginine degradation; Arginine biosynthesis
Effector: Arginine
Regulator family: ArgR
Regulator locus tag: Swoo_1001
Regulog: ArgR - Shewanellaceae
Regulator type: Transcription factor
Regulation mode: repressor (activator)
Size: 38 genes in 19 operons
Method: comparative genomics reconstruction; positions are relative to the first gene's start codon

Regulated operons:
Operon argC
  Sites: TTTGCATTCAAAACCAAG at -423 (score 3.5); GTAAAATATATATTCAAA at -263 (score 4)
  argC (Swoo_0329): N-acetyl-gamma-glutamyl-phosphate reductase (EC 1.2.1.38)
Operon astB
  Sites: ATTTCATTATTAGTCATC at -236 (score 4); TGTGAATTTCAATGCAAA at -204 (score 5)
  astB (Swoo_1802): Succinylarginine dihydrolase (EC 3.5.3.23)
Operon SO3392
  Sites: TTTGAATGTTTGTTCAAA at -83 (score 4.5); CTTGAATGATCGTTCAAA at -59 (score 3.9); CTTGAATGAACATTCAAG at -32 (score 4.4)
  SO3392 (Swoo_4055): NADH-dependent flavin oxidoreductase, Oye family
Operon aprE2
  Sites: TCTAAATATTTACGCATT at -225 (score 4.1); AGTGAATAATTAGTTATT at -113 (score 4.4)
  aprE2 (Swoo_4648): Cold-active alkaline serine protease (EC 3.4.21.62)
Operon hisG-hisD-hisC-hisB-hisH-hisA
  Site: ATTGATTAGATATTCATA at -317 (score 4.7)
  hisG (Swoo_2092): ATP phosphoribosyltransferase (EC 2.4.2.17)
  hisD (Swoo_2091): Histidinol dehydrogenase (EC 1.1.1.23)
  hisC (Swoo_2090): Histidinol-phosphate aminotransferase (EC 2.6.1.9)
  hisB (Swoo_2089): Histidinol-phosphatase (EC 3.1.3.15) / Imidazoleglycerol-phosphate dehydratase (EC 4.2.1.19)
  hisH (Swoo_2088): Imidazole glycerol phosphate synthase amidotransferase subunit (EC 2.4.2.-)
  hisA (Swoo_2087): Phosphoribosylformimino-5-aminoimidazole carboxamide ribotide isomerase (EC 5.3.1.16)
Operon hisF-hisI
  Site: ACTGCATTGTTATGCACC at -153 (score 4.8)
  hisF (Swoo_2082): Imidazole glycerol phosphate synthase cyclase subunit (EC 4.1.3.-)
  hisI (Swoo_2081): Phosphoribosyl-AMP cyclohydrolase (EC 3.5.4.19) / Phosphoribosyl-ATP pyrophosphatase (EC 3.6.1.31)
Operon argW
  Site: CATGAATGGATATTCAGT at -89 (score 4.6)
  argW (Swoo_3520): Predicted arginine uptake transporter, COG3314 family
Operon astC-astA-astD-SO0620
  Site: TATGACTAAATATGCTCT at -245 (score 4.2)
  astC (Swoo_0655): Acetylornithine aminotransferase (EC 2.6.1.11) / N-succinyl-L,L-diaminopimelate aminotransferase (EC 2.6.1.17) / Succinylornithine transaminase (EC 2.6.1.81)
  astA (Swoo_0656): Arginine N-succinyltransferase (EC 2.3.1.109)
  astD (Swoo_0657): Succinylglutamic semialdehyde dehydrogenase (EC 1.2.1.71)
  SO0620 (Swoo_0658): Conserved hypothetical protein
Operon SO0762
  Site: TGCGCATAAAAACTCAAT at -125 (score 4.2)
  SO0762 (Swoo_0978): Isochorismate hydrolase (EC 3.3.2.1)
Operon argE
  Site: TTTGAATATATATTTTAC at -28 (score 4)
  argE (Swoo_0328): Acetylornithine deacetylase (EC 3.5.1.16)
Operon gltB-gltD
  Sites: ACTGCATAAATAAGCAAA at -349 (score 4.7); ATTCATTATATTTGCAAT at -314 (score 3.9)
  gltB (Swoo_1221): Glutamate synthase [NADPH] large chain (EC 1.4.1.13)
  gltD (Swoo_1220): Glutamate synthase [NADPH] small chain (EC 1.4.1.13)
Operon omp(Arg)
  Sites: TGTGCATATAATTTAATC at -598 (score 3.9); GATGAGTATATATTGATT at -551 (score 4.3)
  omp(Arg) (Swoo_2565): TonB-dependent receptor
Operon oadG-oadA-oadB
  Site: AATGAATAAAAAGTTATT at -110 (score 4.4)
  oadG (Swoo_3337): Oxaloacetate decarboxylase gamma chain (EC 4.1.1.3)
  oadA (Swoo_3336): Oxaloacetate decarboxylase, alpha chain (EC 4.1.1.3)
  oadB (Swoo_3335): Oxaloacetate decarboxylase, beta chain (EC 4.1.1.3)
Operon argR
  Site: ATTGCATTCTTATTCATT at -95 (score 5)
  argR (Swoo_1001): Arginine metabolism transcriptional regulator ArgR
Operon argA
  Sites: TGTGAAAAAATATTCAGT at -198 (score 4.9); AGTGAATTAAAATGCAAT at -84 (score 5.6)
  argA (Swoo_4558): N-acetylglutamate synthase (EC 2.3.1.1)
Operon Swoo_0949
  Site: ACTGAATTTATATTCGCT at -92 (score 5)
  Swoo_0949: Peptidase U32
Operon aprE
  Site: GTCGCATATTAATTCAGG at -240 (score 4.2)
  aprE (Swoo_3041): Alkaline serine protease
Operon ilvG-ilvM-ilvE-ilvD-ilvA
  Site: CGTGATTATTAAATCACA at -190 (score 4.2)
  ilvG (Swoo_0442): Acetolactate synthase large subunit (EC 2.2.1.6)
  ilvM (Swoo_0443): Acetolactate synthase small subunit (EC 2.2.1.6)
  ilvE (Swoo_0444): Branched-chain amino acid aminotransferase (EC 2.6.1.42)
  ilvD (Swoo_0445): Dihydroxy-acid dehydratase (EC 4.2.1.9)
  ilvA (Swoo_0446): Threonine dehydratase biosynthetic (EC 4.3.1.19)
Operon argB-argF-argG-argH
  Site: AGTGCATAAAGATTCATT at -51 (score 4.9)
  argB (Swoo_0330): Acetylglutamate kinase (EC 2.7.2.8)
  argF (Swoo_0331): Ornithine carbamoyltransferase (EC 2.1.3.3)
  argG (Swoo_0332): Argininosuccinate synthase (EC 6.3.4.5)
  argH (Swoo_0333): Argininosuccinate lyase (EC 4.3.2.1)
